Organism: Homo sapiens
Source: HumanCellMap, localization

Members (11):
- CTTNBP2NL, PRPH, PRR12, STK24, STRIP1, STRIP2, STRN, STRN3, STRN4, UBR4, USO1

Category: STRIPAK complex